Reaction: NADH (MNXM10) + methylmenaquinone 7 (MNXM1755) = methymenaquinol 7 (MNXM1843) + NAD(+) (MNXM8)
Not balanced or not checked.

The same reaction in each source database:
- ModelSEED: NADH + H+ + methylmenaquinone 7 = NAD + methymenaquinol 7

Names: NADH dehydrogenase (methylmenaquinone7 & no proton); NADH14
EC numbers: 1.6.99.3 (Deleted entry)
Source identifiers: ModelSEED rxn13728
MetaNetX MNXR137677
